DNA replication and repair protein RecF (recF, UniProt P0A7H0)

Organism: Escherichia coli K-12

Function
The RecF protein is involved in DNA metabolism; it is required for DNA replication and normal SOS inducibility. RecF binds preferentially to single-stranded, linear DNA. It also seems to bind ATP.

Reactions it takes part in
DNA replication and repair protein RecF => DNA replication and repair protein RecF